AMP biosynthesis via salvage pathway in Synechocystis sp. (strain ATCC 27184 / PCC 6803 / Kazusa)

Class: Purine metabolism

Sub-pathway: AMP from ADP
Step 1 of 1: Adenylate kinase 1, gene adk1 (sll1815), UniProt P73302, EC 2.7.4.3
  AMP + ATP = 2 ADP [RHEA:12973]
  Location: Cytoplasm
  Evidence for the pathway: by sequence model
Step 1 of 1: Adenylate kinase 2, gene adk2 (sll1059), UniProt P72641, EC 2.7.4.3
  AMP + ATP = 2 ADP [RHEA:12973]
  Location: Cytoplasm
  Evidence for the pathway: by sequence model

Sub-pathway: AMP from adenine
Step 1 of 1: Adenine phosphoribosyltransferase, gene apt (sll1430), UniProt P73935, EC 2.4.2.7
  AMP + diphosphate = 5-phospho-alpha-D-ribose 1-diphosphate + adenine [RHEA:16609]
  Location: Cytoplasm
  Evidence for the pathway: by sequence model
